Causal activity model. Organism: Danio rerio.

1. activity of irx3b [mutant phenotype: PMID 27996936]
   is causally upstream of or within pronephros development [mutant phenotype: PMID 27996936]

2. activity of ptger2a [mutant phenotype: PMID 27996936]
   is causally upstream of or within pronephros development [mutant phenotype: PMID 27996936]

3. activity of ptger4a [mutant phenotype: PMID 27996936]
   is causally upstream of or within pronephros development [mutant phenotype: PMID 27996936]

4. activity of ptgs1 [mutant phenotype: PMID 27996936]
   is causally upstream of or within pronephros development [mutant phenotype: PMID 27996936]

5. activity of ptgs2a [mutant phenotype: PMID 27996936]
   is causally upstream of or within pronephros development [mutant phenotype: PMID 27996936]

6. activity of sim1a [mutant phenotype: PMID 27996936]
   is causally upstream of or within pronephros development [mutant phenotype: PMID 27996936]

Gene products: irx3b, ptger2a, ptger4a, ptgs1, ptgs2a, sim1a

Model: ZDB-PUB-161221-3